CEP135 (centrosomal protein 135kDa)
Signalling relations curated in SPIKE. Organism: Homo sapiens.

- Interacts with: SMAD9 (Y2H) [PMID 15231748]; WRAP73 (Y2H) [PMID 17145710, 17353931]